quinclorac
Bos taurus, Comparative Toxicogenomics Database, MeSH C489048

Quinclorac binds to protein:
- ALB (PMID 19729340)
